MNXR163839: octanoyl-CoA:lipoyl-carrier-protein-E2 N-octanoyltransferase

Reaction: Lipoyl-carrier protein E2 + octanoyl-CoA = [Lipoyl-carrier protein E2]-N6-octanoyl-L-lysine + CoA
Not balanced or not checked.
Compounds:
- Lipoyl-carrier protein E2 (MNXM1089645; keggC:C22158), H5N*, charge 0, SMILES [H]N([H])[*]([H])([H])[H]
- octanoyl-CoA (MNXM1093479; chebi:57386), C29H46N7O17P3S, charge -4, SMILES CCCCCCCC(=O)SCCNC(=O)CCNC(=O)[C@H](O)C(C)(C)COP(=O)([O-])OP(=O)([O-])OC[C@H]1O[C@@H](N2C=NC3=C2N=CN=C3N)[C@H](O)[C@@H]1OP(=O)([O-])[O-]
- [Lipoyl-carrier protein E2]-N6-octanoyl-L-lysine (MNXM1089647; keggC:C22160), C8H16NO*, charge 0, SMILES [*]NC(=O)CCCCCCC
- CoA (MNXM727276; chebi:57287), C21H32N7O16P3S, charge -4, SMILES CC(C)(COP(=O)([O-])OP(=O)([O-])OC[C@H]1O[C@@H](N2C=NC3=C2N=CN=C3N)[C@H](O)[C@@H]1OP(=O)([O-])[O-])[C@@H](O)C(=O)NCCC(=O)NCCS
EC numbers: 2.3.1.-

The same reaction in each source database:
- KEGG R12431 (octanoyl-CoA:lipoyl-carrier-protein-E2 N-octanoyltransferase): Octanoyl-CoA + Lipoyl-carrier protein E2 <=> [Lipoyl-carrier protein E2]-N6-octanoyl-L-lysine + CoA
